Possible Homo sapiens genes, matched automatically to the figure's text: LRRK2, EIF4E, MRO

Caption: Hypothetical model of LRRK2-mediated regulation of the miRNA pathway. (A) Wild-type LRRK2 binds to and phosphorylates 4E-BP1. Phosphorylated 4E-BP1 then binds to eiF2c/Ago, which can potentially modulate miRNA binding to its mRNA targets and affect gene expression. Interestingly, eiF2c/Ago can also compete with free eiF4E to bind the mRNA cap structure, possibly affecting protein translation in addition to gene transcription via miRNAs. Note that the interaction between LRRK2 and eiF2c/Ago is not shown here. (B) PD-associated LRRK2 mutants could affect the miRNA pathway by increasing miRNA stability and function, potentially through the increase in the affinity between Ago and phospho-4E-BP1. Obviously, various changes in translation and/or transcription regulation are conceivable in this model and need to be investigated further. Misregulation of these pathways could have important biological consequences.
Paper: LRRK2 in Transcription and Translation Regulation: Relevance for Parkinson’s Disease. Véronique Dorval, et al. Front Neurol. 2012;3:12. PMC3276974, F2
Pathway figure: Hypothetical model of LRRK2-mediated regulation of the miRNA pathway
